Organism: Mesorhizobium sp. BNC1
Source: RegPrecise 3
Regulator type: Transcription factor
Regulation mode: repressor (activator)
Size: 28 genes in 7 operons
Method: comparative genomics reconstruction; positions are relative to the first gene's start codon

Regulated operons:
Operon hspC2
  Site: AAGTTGACGCACGTCAATGC at -256 (score 4.7)
  hspC2 (Meso_2276): Small heat shock protein
Operon osmY-adhA
  Sites: GCTTTGATGAGCATCAACAT at -131 (score 4.7); GCGTTGACGCCGATCAACGC at -94 (score 4.8)
  osmY (Meso_2264): Osmotically inducible protein Y precursor
  adhA (Meso_2263): Alcohol dehydrogenase (EC 1.1.1.1), zinc containing
Operon Meso_2247
  Site: ACATTGTCCTGAATCAAATC at -166 (score 4.6)
  Meso_2247: hypothetical protein
Operon ccoN-ccoO-ccoQ-ccoP-COG5473-ccoI-ccoS
  Site: GATTTGATCCAGAGCAAAGT at -90 (score 5.1)
  ccoN (Meso_2250): Cytochrome c oxidase subunit CcoN (EC 1.9.3.1)
  ccoO (Meso_2251): Cytochrome c oxidase subunit CcoO (EC 1.9.3.1)
  ccoQ (Meso_2252): Cytochrome c oxidase subunit CcoQ (EC 1.9.3.1)
  ccoP (Meso_2253): Cytochrome c oxidase subunit CcoP (EC 1.9.3.1)
  COG5473 (Meso_2254): Predicted integral membrane protein
  ccoI (Meso_2255): Type cbb3 cytochrome oxidase biogenesis protein CcoI; Copper-translocating P-type ATPase (EC 3.6.3.4)
  ccoS (Meso_2256): Type cbb3 cytochrome oxidase biogenesis protein CcoS, involved in heme b insertion
Operon nuoA-nuoB-nuoC-nouD-nuoE-nuoF-nuoG-nuoH-nuoI-nuoJ-nuoK-nuoL-nuoM-nuoN
  Site: GGTTTGACTTGCGTCACCGA at -136 (score 4.1)
  nuoA (Meso_1022): NADH ubiquinone oxidoreductase chain A (EC 1.6.5.3)
  nuoB (Meso_1023): NADH-ubiquinone oxidoreductase chain B (EC 1.6.5.3)
  nuoC (Meso_1024): NADH-ubiquinone oxidoreductase chain C (EC 1.6.5.3)
  nouD (Meso_1025): NADH-ubiquinone oxidoreductase chain D (EC 1.6.5.3)
  nuoE (Meso_1026): NADH-ubiquinone oxidoreductase chain E (EC 1.6.5.3)
  nuoF (Meso_1027): NADH-ubiquinone oxidoreductase chain F (EC 1.6.5.3)
  nuoG (Meso_1028): NADH-ubiquinone oxidoreductase chain G (EC 1.6.5.3)
  nuoH (Meso_1029): NADH-ubiquinone oxidoreductase chain H (EC 1.6.5.3)
  nuoI (Meso_1030): NADH-ubiquinone oxidoreductase chain I (EC 1.6.5.3)
  nuoJ (Meso_1031): NADH-ubiquinone oxidoreductase chain J (EC 1.6.5.3)
  nuoK (Meso_1032): NADH-ubiquinone oxidoreductase chain K (EC 1.6.5.3)
  nuoL (Meso_1033): NADH-ubiquinone oxidoreductase chain L (EC 1.6.5.3)
  nuoM (Meso_1034): NADH-ubiquinone oxidoreductase chain M (EC 1.6.5.3)
  nuoN (Meso_1035): NADH-ubiquinone oxidoreductase chain N (EC 1.6.5.3)
Operon nirK
  Sites: ACTTTGATCCAGCGCAACGT at -176 (score 4.7); TATTTGCGCCAGAGCAAAGA at -83 (score 4.3)
  nirK (Meso_2243): Copper-containing nitrite reductase (EC 1.7.2.1)
Operon nirK-nirV
  Site: CGTTTGCGCCAGCGCAAAGA at -87 (score 4)
  nirK (Meso_4273): Copper-containing nitrite reductase (EC 1.7.2.1)
  nirV (Meso_4272): Nitrite reductase accessory protein NirV

Regulon: FnrN/FixK/AadR regulon
Biological process: Oxidative stress response; Nitrogen fixation
Effector: Oxygen
Regulator family: CRP
Regulator locus tag: Meso_2220
Regulog: FnrN/FixK/AadR - Rhizobiales
